Automatic matches of the figure's words to Homo sapiens gene names (unchecked): COMT, HK2, CS, MNT, OGDH, GLS, GSS, RP1, RP2

Caption: Expression heat map of related genes and metabolites in phenylpropane biosynthesis, ascorbic acid, succinic acid and glutamic acid metabolic pathway. A Expression heat map of related genes and metabolites in chlorogenic acid, ferulic acid and sinapic acid biosynthesis pathway. PAL: phenylalanine ammonialyase; C4H: cinnamic acid 4-hydroxylase; 4CL: 4-coumaric acid–CoA ligase; HCT: quinate hydroxycinnamoyl transferase; C3H: ρ-coumaroylester 3′-hydroxylase; PTAL: phenylalanine/tyrosine ammonia-lyase; F5H: ferulate-5-hydroxylase; COMT: caffeic acid 3-O-methyltransferase. B Expression heat map of related genes and metabolites in ascorbic acid metabolic pathway. INV: beta-fructofuranosidase; FK: fructokinase; HK: hexokinase MAN: mannan endo-1,4-beta-mannosidase; MNT: mannan 1,4-beta-D-mannosyltransferase; PGI: glucose-6-phosphate isomerase; PMI: mannose-6-phosphate isomerase; PMM: phosphomannomutase; GMP: GDP-mannose pyrophosphorylase; GME: GDP-mannose-3',5'-epimerase; GGP: GDP-L-galactose phosphorylase; GPP: L-galactose 1-phosphate phosphatase; GalDH: L-galactose dehydrogenase; AAO: L-ascorbate oxidase; APX: L-ascorbate peroxidase; DHAR: dehydroascorbate reductase; MDHAR: monodehydroascorbate reductase; GSH: Reduced glutathione; GSSG: Oxidized glutathione; GR: glutathione reductase; C Expression heat map of related genes and metabolites in succinic acid and glutamic acid metabolic pathway. CS: citrate synthetase; ACON: aconitate hydratase; ICDH: isocitrate dehydrogenase; OGDH: 2-oxoglutarate dehydrogenase; SCS: succinyl-CoA synthetase; SDH: succinate dehydrogenase; FUM: fumarase; MDH: malate dehydrogenase; NIT: 2-oxoglutaramate amidase; GKT: glutamine-ketoacids transaminase; GOGAT: glutamate synthetase; GDH: glutamate dehydrogenase; GS: glutamine synthetase; GLS: glutaminase; SAT: serine acetyltransferase; CYSK: cysteine synthase; γ-GCS: gamma-glutamylcysteine synthetase; GSS: glutathione synthetase; GPX: glutathione peroxidase
Paper: Integrated metabolome and transcriptome analysis of differences in quality of ripe Lycium barbarum L. fruits harvested at different periods. Deshuai Liu, et al. BMC Plant Biol. 2024;24(NA). PMC10835843, F8
Pathway figure: Expression heat map of related genes and metabolites in phenylpropane biosynthesis, ascorbic acid, succinic acid and glutamic acid metabolic pathway
